Benzo[a]pyrene-trans-11,12-dihydrodiol (cpd19551) in ModelSEED biochemistry

formula C20H14O2, charge 0, mass 286.0; SMILES O[C@@H]1c2cccc3ccc4cc5ccccc5c(c4c23)[C@H]1O; InChIKey SGHZUKBSLLOHPU-WOJBJXKFSA-N

KEGG C18285

Consumed in:
- Benzo[a]pyrene-trans-11,12-dihydrodiol => H2O + Benzo[a]pyrene-11,12-epoxide (rxn16073, EC 3.3.2.-)
- Benzo[a]pyrene-trans-11,12-dihydrodiol => 2 H+ + 11,12-Dihydroxybenzo[a]pyrene (rxn16074, EC 1.3.-.-)